RHEA:84371: L-proline(in) + L-serine(out) + Na(+)(out) = L-proline(out) + L-serine(in) + Na(+)(in)

Left side:
- L-proline [L-proline zwitterion] (inside): CHEBI:60039; formula C5H9NO2, charge 0; SMILES O=C([O-])[C@@H]1CCC[NH2+]1
- L-serine [L-serine zwitterion] (outside): CHEBI:33384; formula C3H7NO3, charge 0; SMILES [NH3+][C@@H](CO)C(=O)[O-]
- Na(+) [sodium(1+)] (outside): CHEBI:29101; formula Na, charge 1; SMILES [Na+]
Right side:
- L-proline [L-proline zwitterion] (outside): CHEBI:60039; formula C5H9NO2, charge 0; SMILES O=C([O-])[C@@H]1CCC[NH2+]1
- L-serine [L-serine zwitterion] (inside): CHEBI:33384; formula C3H7NO3, charge 0; SMILES [NH3+][C@@H](CO)C(=O)[O-]
- Na(+) [sodium(1+)] (inside): CHEBI:29101; formula Na, charge 1; SMILES [Na+]
Reaction SMILES (left to right): O=C([O-])[C@@H]1CCC[NH2+]1.[NH3+][C@@H](CO)C(=O)[O-].[Na+]>>O=C([O-])[C@@H]1CCC[NH2+]1.[NH3+][C@@H](CO)C(=O)[O-].[Na+]
Status: approved, transport across a membrane, chemically balanced.

Enzymes curated in Swiss-Prot (3 proteins, 3 organisms):
- Homo sapiens (Human): SLC1A4, Neutral amino acid transporter A (P43007; experimental; PMID:34630942)
- Bos taurus (Bovine): SLC1A4, Neutral amino acid transporter A (A2VDL4; by similarity)
- Mus musculus (Mouse): Slc1a4, Neutral amino acid transporter A (O35874; by similarity)

Literature: PMID:34630942
